Organism: Escherichia coli O139:H28 (strain E24377A / ETEC)

Sub-pathway: GMP from XMP (L-Gln route)
Step 1 of 1: GMP synthase [glutamine-hydrolyzing], gene guaA (EcE24377A_2791), UniProt A7ZPV1, EC 6.3.5.2
  XMP + L-glutamine + ATP + H2O = GMP + L-glutamate + AMP + diphosphate + 2 H(+) [RHEA:11680]
  Function: Catalyzes the synthesis of GMP from XMP.
  Evidence for the pathway: by sequence model

Pathway: GMP biosynthesis (purine metabolism) in Escherichia coli O139:H28 (strain E24377A / ETEC).
